Mycophenolate sodium (USP)
KEGG drug D05095
Also called: Myfortic (TN)

Properties
  Formula: C17H19O6. Na
  Exact mass: 342.1079
  Mol weight: 342.32

Efficacy
  Immunosuppressant, Inosine monophosphate dehydrogenase inhibitor

Diseases
  Organ rejection in kidney transplant

Targets
  IMPDH

Pathways of the targets
  Purine metabolism (hsa00230)

Products
  MYCOPHENOLIC ACID (A-S Medication Solutions), MYCOPHENOLIC ACID (Accord Healthcare), MYCOPHENOLIC ACID (Advagen Pharma Limited), MYCOPHENOLIC ACID (American Health Packaging), MYCOPHENOLIC ACID (Apotex Corp), MYCOPHENOLIC ACID (Archis Pharma LLC), MYCOPHENOLIC ACID (Ascend Laboratories), MYCOPHENOLIC ACID (Ascend Laboratories), MYCOPHENOLIC ACID (Aurobindo Pharma Limited), MYCOPHENOLIC ACID (Biocon Pharma), MYCOPHENOLIC ACID (Biocon Pharma), MYCOPHENOLIC ACID (CONCORD BIOTECH LIMITED), MYCOPHENOLIC ACID (Golden State Medical Supply), MYCOPHENOLIC ACID (Major Pharmaceuticals), MYCOPHENOLIC ACID (Major Pharmaceuticals), MYCOPHENOLIC ACID (Novugen Pharma (USA) LLC.), MYCOPHENOLIC ACID (PD-Rx Pharmaceuticals), MYCOPHENOLIC ACID (REMEDYREPACK), MYCOPHENOLIC ACID (Slate Run Pharmaceuticals), MYCOPHENOLIC ACID (Stellon Biotech), MYCOPHENOLIC ACID (Upsher-Smith Laboratories)

Classification
  Anatomical Therapeutic Chemical (ATC) classification > L ANTINEOPLASTIC AND IMMUNOMODULATING AGENTS > L04 IMMUNOSUPPRESSANTS > L04A IMMUNOSUPPRESSANTS > L04AA Selective immunosuppressants > L04AA06 Mycophenolic acid
  USP drug classification > Immunological Agents > Immunosuppressants > Antimetabolites, Antiproliferative > Mycophenolic Acid
  Target-based classification of drugs > Enzymes > Oxidoreductases (EC1) > Dehydrogenases > IMPDH
  Pharmacogenomic biomarkers [br08341.html] > Polymorphisms and mutations affecting drug response

Comment
  Prophylaxis of organ rejection in kidney transplant
  ATC code: L04AA06
  Chemical structure group: DG00739
  Product (DG00739): D00752<JP/US> D05094<US> D05095<US>

Cross-references
  CAS: 37415-62-6
  PubChem: 47206820
  ChEBI: 67155
  LigandBox: D05095
  J-GLOBAL: J59.824K
